LGALS3 (lectin, galactoside-binding, soluble, 3)
Signalling relations curated in SPIKE. Organism: Homo sapiens.

Upstream: TP53 inhibits (-) LGALS3 by transcription regulation. Automated transfer [Riley 2008, PMID 18431400]
Upstream: ABL1 regulates (effect not stated) LGALS3 by phosphorylation [ 0, PMID 20600357] [Colicelli 2010, PMID 20841568]
Interacts with: SUFU (IP) [PMID 16189514]; CFTR (Y2H) [PMID 17145710]; PRKCB [PMID 9765207]; LGALS3BP (IP) [PMID 16189514]; FCGR2A (IP) [PMID 16189514]